INPPL1: pathway-derived functional interactions
Reactome functional interaction network. Organism: Homo sapiens.

- INPPL1 acts on [activation] MAPK3.
- INPPL1 is acted on by [expression control] PRDM1.
- INPPL1 is functionally linked, without direction, to [same complex, shared input] CBL, CSF1, CSF1R, CSF2, CSF2RA, CSF2RB, FYN, GAB2, GAB3, GRAP2, GRB2, HCK, HGF, IL2, IL2RA, IL2RB, IL2RG, IL3, IL34, IL3RA, IL5, IL5RA, INPP5D, JAK1, JAK2, JAK3, LYN, MET, PIK3CA, PIK3CB, PIK3CD, PIK3R1, PLCG2, PTPN11, SHC1, SRC, STAT1, STAT3, THOC5, YES1.